# parafibromin
KEGG ortholog K15175
Symbol: CDC73

Diseases
- Primary hyperparathyroidism (H00246)
- Parathyroid carcinoma (H01558)

Functional classification
- KEGG Orthology (KO) > Brite Hierarchies > Protein families: genetic information processing > Transcription machinery
- Transcription machinery > Eukaryotic type > RNA polymerase II system > Other transcription-related factors > PAF1 complex

Genes in model organisms
- Homo sapiens (human): CDC73
- Mus musculus (house mouse): Cdc73
- Drosophila melanogaster (fruit fly): hyx, CG6220
- Caenorhabditis elegans (nematode): cdc-73
- Saccharomyces cerevisiae (budding yeast): CDC73
- Arabidopsis thaliana (thale cress): PHP
- Rattus norvegicus (rat): Cdc73
- Danio rerio (zebrafish): cdc73
- Schizosaccharomyces pombe (fission yeast): cdc73
- Oryza sativa japonica (Japanese rice): 4333654

References
- Rozenblatt-Rosen O et al. The parafibromin tumor suppressor protein is part of a human Paf1 complex. Mol Cell Biol 25:612-20 (2005) doi:10.1128/MCB.25.2.612-620.2005
- Sheldon KE et al. A Requirement for the Saccharomyces cerevisiae Paf1 complex in snoRNA 3' end formation. Mol Cell 20:225-36 (2005) doi:10.1016/j.molcel.2005.08.026
